# mmu-miR-1187

Organism: Mus musculus
Source: miRTarBase
Content: experimentally tested microRNA to target interactions; genes are those of the organism named

Weak evidence from HITS-CLIP, PMID 19536157 (4):
Slc22a8, Tacr1, Slc39a14, D630045J12Rik

Weak evidence from HITS-CLIP, PMID 21258322 (16):
- Fam107a (family with sequence similarity 107, member A)
- Rab9b (RAB9B, member RAS oncogene family)
- Zfp92 (zinc finger protein 92)
- Sike1 (suppressor of IKBKE 1)
- Fsd1l (fibronectin type III and SPRY domain containing 1-like)
- St18 (suppression of tumorigenicity 18)
- Slc5a8 (solute carrier family 5 (iodide transporter), member 8)
- Mylk4 (myosin light chain kinase family, member 4)
- Arhgef9 (CDC42 guanine nucleotide exchange factor 9)
- Pstpip2 (proline-serine-threonine phosphatase-interacting protein 2)
- Rab3c (RAB3C, member RAS oncogene family)
- Epas1 (endothelial PAS domain protein 1)
- Vps33b (vacuolar protein sorting 33B)
- Insig2 (insulin induced gene 2)
- Sema6a (sema domain, transmembrane domain (TM), and cytoplasmic domain, (semaphorin) 6A)
- Nbeal1 (neurobeachin like 1)

Weak evidence from HITS-CLIP, PMID 23142080 (8):
- Zfhx3 (zinc finger homeobox 3)
- Tmem245 (transmembrane protein 245)
- Calcr (calcitonin receptor)
- Vdr (vitamin D (1,25-dihydroxyvitamin D3) receptor)
- Gm14326 (predicted gene 14326)
- Zfp931 (zinc finger protein 931)
- Fblim1 (filamin binding LIM protein 1)
- Gnb4 (guanine nucleotide binding protein (G protein), beta 4)

Weak evidence from HITS-CLIP, PMID 23597149 (43):
Lifr, Slc6a6, Lin7a, Gatc, Cnih3, Flrt1, Egfl6, Mup18, Cox15, Bcl2, Il18r1, Nsun3, Mocs1, Nsd3, Enpp4, Rassf2, Ly96, Runx1, Oxtr, Rpusd2, Wdr46, Vps37a, Ski, Iglon5, Tacr2,
Tmco1, Fbrs, Adra1b, Ap1ar, Xrcc3, Sh2d2a, Asb7, Igf2, Rorb, Rfx3, Cer1, Supt7l, Casp8, Abcc9, Znrf3, Scd3, Dnaaf5, Has2

Weak evidence from HITS-CLIP, PMID 25083871 (71):
- Six4 (sine oculis-related homeobox 4)
- Asah2 (N-acylsphingosine amidohydrolase 2)
- Gfod1 (glucose-fructose oxidoreductase domain containing 1)
- Apba1 (amyloid beta precursor protein binding family A member 1)
- Trim12c (tripartite motif-containing 12C)
- Scn2a (sodium channel, voltage-gated, type II, alpha)
- Gfpt1 (glutamine fructose-6-phosphate transaminase 1)
- Neu1 (neuraminidase 1)
- Mavs (mitochondrial antiviral signaling protein)
- Eif2s1 (eukaryotic translation initiation factor 2, subunit 1 alpha)
- Ccpg1 (cell cycle progression 1)
- Tbx22 (T-box 22)
- Htt (huntingtin)
- Onecut2 (one cut domain, family member 2)
- Ints8 (integrator complex subunit 8)
- Ccdc85a (coiled-coil domain containing 85A)
- Nqo2 (N-ribosyldihydronicotinamide quinone reductase 2)
- Zfp518b (zinc finger protein 518B)
- Clca3a2 (chloride channel accessory 3A2)
- Gtf2h2 (general transcription factor II H, polypeptide 2)
- Drp2 (dystrophin related protein 2)
- Steap2 (six transmembrane epithelial antigen of prostate 2)
- Wars2 (tryptophanyl tRNA synthetase 2 (mitochondrial))
- Gstt3 (glutathione S-transferase, theta 3)
- Lrrc40 (leucine rich repeat containing 40)
- Txlnb (taxilin beta)
- Zeb2 (zinc finger E-box binding homeobox 2)
- Zfp157 (zinc finger protein 157)
- Calcoco1 (calcium binding and coiled coil domain 1)
- Nat8f2 (N-acetyltransferase 8 (GCN5-related) family member 2)
- Aplnr (apelin receptor)
- Cd28 (CD28 antigen)
- Gcnt4 (glucosaminyl (N-acetyl) transferase 4, core 2 (beta-1,6-N-acetylglucosaminyltransferase))
- Cdk7 (cyclin dependent kinase 7)
- D630003M21Rik (RIKEN cDNA D630003M21 gene)
- Slc60a2c (solute carrier family 60 member 2C)
- Ubn2 (ubinuclein 2)
- Chrna1 (cholinergic receptor nicotinic alpha 1 subunit)
- Tsc22d3 (TSC22 domain family, member 3)
- Appl1 (adaptor protein, phosphotyrosine interaction, PH domain and leucine zipper containing 1)
- Akap10 (A kinase anchor protein 10)
- Hecw1 (HECT, C2 and WW domain containing E3 ubiquitin protein ligase 1)
- Prkcd (protein kinase C, delta)
- Ell2 (elongation factor for RNA polymerase II 2)
- Gabpb2 (GA repeat binding protein, beta 2)
- Bltp3b (bridge-like lipid transfer protein family member 3B)
- Rgs8 (regulator of G-protein signaling 8)
- Tmem26 (transmembrane protein 26)
- Rassf5 (Ras association (RalGDS/AF-6) domain family member 5)
- Slc17a5 (solute carrier family 17 (anion/sugar transporter), member 5)
- Gramd1c (GRAM domain containing 1C)
- Zfp26 (zinc finger protein 26)
- Htr1f (5-hydroxytryptamine (serotonin) receptor 1F)
- Rasa2 (RAS p21 protein activator 2)
- Tbc1d24 (TBC1 domain family, member 24)
- Nxpe3 (neurexophilin and PC-esterase domain family, member 3)
- Rasal2 (RAS protein activator like 2)
- Mrgpre (MAS-related GPR, member E)
- Hif1an (hypoxia-inducible factor 1, alpha subunit inhibitor)
- Pgm3 (phosphoglucomutase 3)
- Smarca2 (SWI/SNF related BAF chromatin remodeling complex subunit ATPase 2)
- Entpd1 (ectonucleoside triphosphate diphosphohydrolase 1)
- Rabgap1 (RAB GTPase activating protein 1)
- B4galt6 (UDP-Gal:betaGlcNAc beta 1,4-galactosyltransferase, polypeptide 6)
- Ptprr (protein tyrosine phosphatase receptor type R)
- Tmem170b (transmembrane protein 170B)
- Klf8 (Kruppel-like transcription factor 8)
- Nat8f4 (N-acetyltransferase 8 (GCN5-related) family member 4)
- Ado (2-aminoethanethiol dioxygenase)
- Plag1 (pleiomorphic adenoma gene 1)
- Cd200r1 (CD200 receptor 1)
